Possible Homo sapiens genes, matched automatically to the figure's text: NOTCH3, PBX1, JUN, SUZ12, SCAI, EED, CD55, EZH2, CD44, GER, TAM, FABP4, FN1

Caption: Influence of the TME on ovarian cancer platinum resistance. Ovarian cancer is enriched with CSCs, and stem cell subpopulations contribute to tumor chemoresistance via different pathways, including impaired uptake and increased efflux. The circRNA circITGB6 induces the polarization of TAMs toward the M2 phenotype through the formation of a ternary circITGB6/IGF2BP2/FGF9 RNA‒protein complex in the cytoplasm, resulting in cisplatin resistance. Polarized TAMs produce large amounts of MFG-E8 and IL-6, which synergistically mediate cisplatin resistance through the coordinated activation of stat3 and sonic hedgehog signaling. Platinum-induced genomic instability drives DNA transfer from cancer cells to cancer-associated fibroblasts (CAFs), leading to the activation of the cGAS-STING-IFNB1 signaling pathway in CAFs. Consequently, increased IFNB1, glutathione, and cysteine release in CAFs reinforce platinum resistance of OC cells. However, CD8+ T cell could overcome the resistance by altering glutathione and cystine metabolism in fibroblasts via the IFNγ/JAK/STAT1 pathway. Mesothelial cells (MCs) confer platinum resistance by promoting the PI3K/Akt signaling pathway via cell–cell interactions. Adipocytes mediate carboplatin resistance by inducing the FABP4-mediated FAO pathway
Paper: Platinum-resistant ovarian cancer: From mechanisms to treatment strategies. He Li, et al. Genes Dis. 2026 Mar;13(2). PMC12688694, F3
Pathway figure: Influence of the TME on ovarian cancer platinum resistance
